# PCLO
Organism: Homo sapiens
Identifier: Q9Y6V0
Protein name: Protein piccolo

Regulation collected from pathway and interaction resources:
FOXP3 (Forkhead box protein P3) regulates transcription of PCLO [HTRIdb; PMID 20554955]
Binding partners, no direction known: AOC1 [CA1, Cui2007, Wang; PMID 12654920]; GIT1 [HPRD, Lit-BM-17; PMID 12473661]

Intercellular roles and location: ecm, intracellular